Pathways_NBs_markers (GINsim logical model, repository ozlembahar/devo-logic)

Nature (1995) 376(6539) 427-430
DOI: 10.1038/376427a0


Species
- Hh: levels 0-1; fixed
- Patched: symbol Ptc; levels 0-1. In the embryo, the distribution of Hh is regulated by the receptor Patched (Ptc).  In the absence of Hh binding, Ptc suppresses the function of Smoothened (Smo) (Taipale et al., 2002).  ﻿Although Ptc represses gsb expression in row 4 cells, this regulatory interaction is absent in row 5 cells and both genes are expressed.  ﻿Although Ptc represses gsbexpression in row 4 cells, this regulatory interaction is absent in row 5 cells and both genes are expressed (Fig. 4). The ability of cells in row 5 to express gsb, in spite of the presence of Ptc, enables these cells to assume row 5 rather than ro
- Smo: levels 0-1
- Pka: levels 0-1
- Ci: symbol Ci_act; levels 0-1. Cubitus interruptus (Ci) is the downstream transcription factor of Hh signalling (Hosono et al., 2003).  Ci exists in an activatory and an inhbitory forms.  Th node Ci here represents the activatory form. Hh signalling prmotes promotes the development of VM and FB via Ci (Azpiazu et al., 1996 ; Reichmann et al.,1998).
- Ci: symbol Ci_rep; levels 0-1. Cubitus interruptus (Ci) is the downstream transcription factor of Hh signalling (Hosono et al., 2003).  Ci exists in an activatory and an inhbitory forms.  Th node Ci here represents the activatory form. Hh signalling prmotes promotes the development of VM and FB via Ci (Azpiazu et al., 1996 ; Reichmann et al.,1998).
- Wg: levels 0-1; fixed
- Fz: levels 0-1
- Arm: levels 0-1
- Pan: levels 0-1
- Spitz: symbol Spi; levels 0-1; fixed. The primary DER activating ligand is SPI (Spitz). SPI is responsible for DER activation in most tissues.  SPI is produced as an inactive membrane precursor and is ubiquitously expressed. The active secreted form of Spitz is produced by tightly regulated cleavage of the membrane-bound precursor.Even when expressed at high levels, the precursor form is inactive. The spatial and temporal pattern of DER activation thus depends on the regulated processing of SPI. SPI precursor is normally retained in the endoplasmic reticulum, before trafficking from the endoplasmic reticulum to the Golgi compartme
- Epidermal growth factor receptor: symbol Egfr; levels 0-1. DER (Drosophila Epidermal growth factor Receptor homolog), has been shown to fulfill multiple roles during  development. In the embryo, it plays a role in the establishment of ventral ectodermal fates and differentiation of the midline glial cells (Raz and Shilo, 1991, 1992), Malpighian tubule development (Baumann and Skaer, 1993), germ-band retraction, and head development (Schejter and Shilo, 1989; Clifford and Schiipbach 1990).  During imaginal disc development, DER was shown to be essential for the proliferation of disc cells (Clifford and  Schfpbach, 1990), vein and bristle formation in t
- Rolled or MAPK, dpERK: symbol Rl; levels 0-1. Rolled (RL) is essential to the proper functioning of the RAS signalling pathway. After phosphorylation by  DSOR1 and translocation in the nucleus, RL phosphorylates PNT, enabling it to activate pathway target genes.   Cells with a loss of function in rolled, as expected, produce the same cell-death phenotype as seen in an EGF loss of function [43]
- Pointed: symbol Pnt; levels 0-1
- pGro: levels 0-1
- Gro: levels 0-1
- wg: levels 0-1
- en: levels 0-1
- hh: levels 0-1
- vnd: levels 0-1. ﻿We find that in vnd embryos, intermediate column markers are ectopically expressed in the ventral column. Ind is detected in both ventral and intermediate column neuroectoderm (Fig. 3B; Table 1) and neuroblasts (Fig. 3E; Table 1), although because some ventral neuroblasts do not form in vnd embryos, the intermediate column neu- roblasts often shift to a more ventral position (Fig. 3E). The intermediate column marker Huckebein is also de- tected in both the ventral and intermediate columns of row 3 neuroectoderm (Fig. 3H; Table 1) and neuroblasts (13% in the ventral column; n = 311 hemisegment
- ind: levels 0-1
- msh: levels 0-1. ﻿where the msh domain is patterned due to repression of dpp  ﻿Strong repression of ind in dorsal neuro- ectodermal cells near the epidermal source of Dpp relieves Ind-dependent repression ofmsh in adorsal-most stripe ofneuroectodermal cells. Con- sistent with these genetic findings, biochemical studies have identified SEs mediating BMP re- pression in cis-regulatory modules (CRMs) of the msh versus ind genes. Mad/Med/Shn complexes bind with higher affinity to an SE site in the ind CRM than to those in the msh CRM (37). This difference in binding affinities is relevant in vivo because replacing
- gsb_d: levels 0-1. ﻿Temperature shift and misexpression analyses of two genes, wingless(wg) and gooseberry (gsb), demonstrate that these genes act in the neuroectoderm before NB formation to govern NB fate (see below).(23–25) T
- NB7_1: levels 0-1
- NB7_4: levels 0-1
- NB5_6: levels 0-1
- NB5_3: levels 0-1
- NB5_2: levels 0-1

Logical rules
- Patched: level 1 if not Hh; otherwise 0
   inputs: Hh (inhibits)
   PMID 12192414
- Smo: level 1 if not Ptc; otherwise 0
   inputs: Patched (inhibits)
- Pka: level 1 if not Smo; otherwise 0
   inputs: Smo (inhibits)
- Ci (Ci_act): level 1 if Smo and not en; otherwise 0
   inputs: Smo (activates), en (inhibits)
   PMID 8985186, PMID 9435291
- Ci (Ci_rep): level 1 if Pka and not en; otherwise 0
   inputs: Pka (activates), en (inhibits)
   PMID 8985186, PMID 9435291
- Fz: level 1 if Wg; otherwise 0
   inputs: Wg (activates)
- Arm: level 1 if Fz; otherwise 0
   inputs: Fz (activates)
- Pan: level 1 if Arm; otherwise 0
   inputs: Arm (activates)
- Epidermal growth factor receptor: level 1 if Spi; otherwise 0
   inputs: Spitz (activates)
   PMID 2515109, PMID 1820687, PMID 1576953, PMID 18369317
- Rolled or MAPK, dpERK: level 1 if Egfr; otherwise 0
   inputs: Epidermal growth factor receptor (activates)
   PMID 16600911
- Pointed: level 1 if Rl; otherwise 0
   inputs: Rolled or MAPK, dpERK (activates)
- pGro: level 1 if Rl or pGro; otherwise 0
   inputs: pGro (activates), Rolled or MAPK, dpERK (activates)
- Gro: level 1 if not pGro; otherwise 0
   inputs: pGro (inhibits)
- wg: level 1 if Ci_act and not Ci_rep; level 1 if gsb_d; otherwise 0
   inputs: gsb_d (activates), Ci (Ci_rep) (inhibits), Ci (Ci_act) (activates)
- en: level 1 if Pan; otherwise 0
   inputs: Pan (activates)
- hh: level 1 if en and not Ci_rep; otherwise 0
   inputs: Ci (Ci_rep) (inhibits), en (activates)
- vnd: level 1 if Pnt and not ind; otherwise 0
   inputs: Pointed (activates), ind (inhibits)
- ind: level 1 if not vnd and not Gro; otherwise 0
   inputs: Gro (inhibits), vnd (inhibits)
- msh: level 1 if not vnd and not ind; otherwise 0
   inputs: ind (inhibits), vnd (inhibits)
- gsb_d: level 1 if wg; otherwise 0
   inputs: wg (activates)
- NB7_1: level 1 if gsb_d and en and vnd; otherwise 0
   inputs: vnd (activates), gsb_d (activates), en (activates)
- NB7_4: level 1 if en and msh; otherwise 0
   inputs: msh (activates), en (activates)
- NB5_6: level 1 if wg and gsb_d and msh; otherwise 0
   inputs: msh (activates), gsb_d (activates), wg (activates)
- NB5_3: level 1 if wg and ind and gsb_d; otherwise 0
   inputs: ind (activates), gsb_d (activates), wg (activates)
- NB5_2: level 1 if gsb_d and vnd and wg; otherwise 0
   inputs: vnd (activates), gsb_d (activates), wg (activates)